Saccharomyces cerevisiae S288C: enzymatic reactions outside pathways, EC 1.1

Source: YeastCyc

Reactions:
- 3-chloro-1-phenyl-1-propanone + NADPH + H+ => (S)-3-chloro-1-phenyl-1-propanol + NADP+ (EC 1.1.1; RXN-14687)
   enzyme: 3-chloro-1-phenyl-1-propanone reductase, encoded by GRE2 (YOL151W); evidence: experimental, PMID 20111861
- 2,5-hexanedione + 2 NADPH + 2 H+ => (2S,5S)-hexanediol + 2 NADP+ (EC 1.1.1.283; RXN-14686)
   enzyme: 2,5-hexadione reductase, encoded by GRE2 (YOL151W); Km 2,5-hexanedione 4330 µM, (2S,5S)-hexanediol 10480 µM; kcat 2,5-hexanedione 9.13 /s, (2S,5S)-hexanediol 8.4 /s; evidence: experimental, PMID 20237665
- 2,5-diamino-6-(5-phospho-D-ribosylamino)pyrimidin-4(3H)-one + NADPH + H+ => 2,5-diamino-6-(5-phospho-D-ribitylamino)pyrimidin-4(3H)-one + NADP+ (EC 1.1.1.302; RXN-14171)
   enzyme: 2,5-diamino-6-(ribosylamino)-4(3H)-pyrimidinone 5'-phosphate reductase, encoded by RIB7 (YBR153W)
- a 3-oxosteroid + NADPH + H+ => a 3β-hydroxysteroid + NADP+ (EC 1.1.1.270; RXN-13686)
   enzyme: 3-keto-steroid reductase, encoded by ERG27 (YLR100W)
- 3-dehydrosphinganine + NADPH + H+ => L-threo-sphinganine + NADP+ (EC 1.1.1.102; RXN-12645)
   enzyme: 3-dehydrosphinganine reductase, encoded by TSC10 (YBR265W)
- galactitol + NADP+ <=> D-galactopyranose + NADPH + H+ (EC 1.1.1.21; RXN-12078)
   enzyme: D-galactose reductase, encoded by GRE3 (YHR104W)
- avenastenone + NADPH + H+ => avenasterol + NADP+ (EC 1.1.1.270; RXN-11939)
   enzyme: 3-keto-steroid reductase, encoded by ERG27 (YLR100W)
- cycloeucalenone + NADPH + H+ => cycloeucalenol + NADP+ (EC 1.1.1.270; RXN-11929)
   enzyme: 3-keto-steroid reductase, encoded by ERG27 (YLR100W)
- L-glyceraldehyde + NADPH + H+ => glycerol + NADP+ (EC 1.1.1.372; RXN-11382)
   enzyme: L glyceraldehyde reductase, encoded by YPR1 (YDR368W)
- H+ + formaldehyde + NADH => methanol + NAD+ (EC 1.1.1.244; METHANOL-DEHYDROGENASE-RXN)
   enzyme: formaldehyde reductase, encoded by YLL056C; activated by Ni2+; inhibited by Cu2+, Fe3+, Ca2+, Zn2+; Km formaldehyde 37650 µM; kcat formaldehyde 1.2805 /s; evidence: experimental, PMID 28265724. Note: With formaldehyde as substrate, Cu2+ strongly inhibited, Zn2+, Ca2+ and Fe3+ also inhibited. Mg2+ and Mn2+ inhibited less than 10%, whereas Ni2+ activated [PMID 28265724].
- NAD+ + D-mannitol <=> keto-D-fructose + NADH + H+ (EC 1.1.1.67; MANNITOL-2-DEHYDROGENASE-RXN)
   enzyme: mannitol 2-dehydrogenase, encoded by DSF1 (YEL070W), YNR073C
- zymostenol + NADP+ <=> H+ + 5α-cholesta-8-en-3-one + NADPH (EC 1.1.1.270; RXN66-24)
   enzyme: 3-keto-steroid reductase, encoded by ERG27 (YLR100W)
- 4α-methyl-cholesta-8-enol + NADP+ <=> 4α-methyl-5α-cholesta-8-en-3-one + NADPH + H+ (EC 1.1.1.270; RXN66-19)
   enzyme: 3-keto-steroid reductase, encoded by ERG27 (YLR100W)
- 4α-carboxy-4β-methyl-5α-cholesta-8-en-3β-ol + NAD(P)+ <=> 4α-methyl-5α-cholesta-8-en-3-one + NAD(P)H + CO2 (EC 1.1.1.170; RXN66-18)
   enzyme: sterol-4-alpha-carboxylate 3-dehydrogenase (decarboxylating), encoded by ERG26 (YGL001C)
- NAD+ + L-iditol <=> keto-L-sorbose + NADH + H+ (EC 1.1.1.14; L-IDITOL-2-DEHYDROGENASE-RXN)
   enzyme: sorbitol dehydrogenase, encoded by SOR1 (YJR159W)
   enzyme: Unknown, encoded by SOR2 (YDL246C)
- glyoxylate + NADPH + H+ => glycolate + NADP+ (EC 1.1.1.79; GLYOXYLATE-REDUCTASE-NADP+-RXN)
   enzyme: glyoxylate reductase, encoded by YPL113C
- glycolate + NAD+ <=> H+ + NADH + glyoxylate (EC 1.1.1.26; GLYCOLATE-REDUCTASE-RXN)
   enzyme: glyoxylate reductase, encoded by GOR1 (YNL274C); evidence: experimental, PMID 17173333
- glycerol + NADP+ <=> D-glyceraldehyde + NADPH + H+ (EC 1.1.1.372, 1.1.1.72; GLYCEROL-DEHYDROGENASE-NADP+-RXN)
   enzyme: D glyceraldehyde reductase, encoded by YPR1 (YDR368W)
- 4-nitrobenzaldehyde + NADPH + H+ => 4-nitrobenzyl alcohol + NADP+ (EC 1.1.1.91; RXN0-5141)
   enzyme: 4-nitrobenzaldehyde reductase, encoded by YDL124W
- NADP+ + glycerol => H+ + dihydroxyacetone + NADPH (EC 1.1.1.156; GLYCEROL-2-DEHYDROGENASE-NADP+-RXN)
   enzyme: glycerol 2-dehydrogenase, encoded by GCY1 (YOR120W)
- sn-glycerol 3-phosphate + ubiquinone-8 => ubiquinol-8 + glycerone phosphate (EC 1.1.5.3; GLYC3PDEHYDROG-RXN)
   enzyme: glycerol-3-phosphate dehydrogenase, encoded by GUT2 (YIL155C)
- H+ + methylglyoxal + NADPH => acetol + NADP+ (EC 1.1.1.21; RXN0-4281)
   enzyme: methylglyoxal reductase, encoded by ARA1 (YBR149W); Km NADPH 14 µM, methylglyoxal 14300 µM; kcat NADPH 3.7 /s, methylglyoxal 4.4 /s; evidence: experimental, PMID 17030441
- a uridine in tRNA + NADPH + H+ => a 5,6-dihydrouridine in tRNA + NADP+ (EC 1.1.1; RXN0-1281)
   enzyme: tRNA dihydrouridine synthase, encoded by DUS1 (YML080W), DUS4 (YLR405W), DUS3 (YLR401C)
- 3-chlorobenzyl alcohol + NAD+ <=> H+ + 3-chlorobenzaldehyde + NADH (EC 1.1.1.90; RXN-9909)
   enzyme: aryl-alcohol dehydrogenase, encoded by AAD10 (YJR155W), AAD15 (YOL165C), AAD14 (YNL331C), AAD3 (YCR107W), AAD4 (YDL243C)
- L-arabinitol + NADP+ <=> L-arabinose + NADPH + H+ (EC 1.1.1.21; RXN-8772)
   enzyme: L-arabinose reductase, encoded by YPR1 (YDR368W), GRE3 (YHR104W)
- 4-methylbenzyl alcohol + NAD+ <=> H+ + 4-methylbenzaldehyde + NADH (EC 1.1.1.90; RXN-8581)
   enzyme: aryl-alcohol dehydrogenase, encoded by AAD10 (YJR155W), AAD15 (YOL165C), AAD14 (YNL331C), AAD3 (YCR107W), AAD4 (YDL243C)
- 3-methylbenzyl alcohol + NAD+ <=> H+ + 3-methylbenzaldehyde + NADH (EC 1.1.1.90; RXN-8580)
   enzyme: aryl-alcohol dehydrogenase, encoded by AAD10 (YJR155W), AAD15 (YOL165C), AAD14 (YNL331C), AAD3 (YCR107W), AAD4 (YDL243C)
- a very-long-chain (3R)-3-hydroxyacyl-CoA + NADP+ <=> a very-long-chain 3-oxoacyl-CoA + NADPH + H+ (EC 1.1.1.330; RXN-7698)
   enzyme: very-long-chain 3-oxoacyl-CoA reductase, encoded by IFA38 (YBR159W); evidence: experimental, PMID 11792704, 12087109, 17719544
- a secondary alcohol + NADP+ <=> a ketone + NADPH + H+ (EC 1.1.1.184; CARBONYL-REDUCTASE-NADPH-RXN)
   enzyme: carbonyl reductase (NADPH-dependent), encoded by ARI1 (YGL157W), YGL039W, YDR541C
- 3-hydroxybenzyl alcohol + NAD+ <=> 3-hydroxybenzaldehyde + NADH + H+ (EC 1.1.1.90; BENZYL-ALCOHOL-DEHYDROGENASE-RXN)
   enzyme: aryl-alcohol dehydrogenase, encoded by AAD3 (YCR107W), AAD15 (YOL165C), AAD14 (YNL331C), AAD10 (YJR155W), AAD4 (YDL243C)
- 4-isopropylbenzyl alcohol + NAD+ <=> p-cumic aldehyde + NADH + H+ (EC 1.1.1; RXN-662)
   enzyme: aryl-alcohol dehydrogenase, encoded by AAD3 (YCR107W), AAD15 (YOL165C), AAD14 (YNL331C), AAD10 (YJR155W), AAD4 (YDL243C)
- benzyl alcohol + NAD+ <=> benzaldehyde + NADH + H+ (EC 1.1.1.90; BENZYL-ALC-DEHYDROGENASE-RXN)
   enzyme: aryl-alcohol dehydrogenase, encoded by AAD3 (YCR107W), AAD15 (YOL165C), AAD14 (YNL331C), AAD10 (YJR155W), AAD4 (YDL243C)
- an aromatic primary alcohol + NAD+ => an aromatic aldehyde + NADH + H+ (EC 1.1.1.90; ARYL-ALCOHOL-DEHYDROGENASE-RXN)
   enzyme: aryl-alcohol dehydrogenase, encoded by AAD3 (YCR107W), AAD15 (YOL165C), AAD14 (YNL331C), AAD10 (YJR155W), AAD4 (YDL243C)
- an alcohol + NADP+ <=> an aldehyde + NADPH + H+ (EC 1.1.1.2; ALCOHOL-DEHYDROGENASE-NADPORNOP+-RXN)
   enzyme: NADPH-dependent alcohol dehydrogenase, encoded by ADH6 (YMR318C)
- 1-palmitoylglycerone 3-phosphate + NADPH + H+ => 1-palmitoyl-sn-glycerol 3-phosphate + NADP+ (EC 1.1.1.101; ACYLGLYCERONE-PHOSPHATE-REDUCTASE-RXN)
   enzyme: 1-acyl dihydroxyacetone phosphate reductase, encoded by AYR1 (YIL124W)
- 2,3-pentane-dione + NADPH + H+ => 3-hydroxypentan-2-one + NADP+ (EC 1.1.1; RXN-22702)
   enzyme: 2,3-pentaqne-dione reductase, encoded by ARA1 (YBR149W); Km 2,3-pentane-dione 4200 µM, NADPH 14 µM; kcat 2,3-pentane-dione 5.9 /s, NADPH 3.7 /s; evidence: experimental, PMID 17030441
- diacetyl + NADPH + H+ => acetoin + NADP+ (EC 1.1.1; ACETOINDEHYDROG-A-RXN)
   enzyme: diacetyl reductase, encoded by ARA1 (YBR149W); Km diacetyl 7700 µM, NADPH 14 µM; kcat diacetyl 6.9 /s, NADPH 3.7 /s; evidence: experimental, PMID 17030441
- a 3-dehydrosphinganine + NADPH + H+ => a sphinganine + NADP+ (EC 1.1.1.102; RXN-20505)
   enzyme: 3-dehydrosphinganine reductase, encoded by TSC10 (YBR265W)
- lathosterone + NADPH + H+ => lathosterol + NADP+ (EC 1.1.1.270; RXN-20442)
   enzyme: 3-keto-steroid reductase, encoded by ERG27 (YLR100W)
- 31-norcycloartanone + NADPH + H+ => 31-norcycloartanol + NADP+ (EC 1.1.1.270; RXN-20435)
   enzyme: 3-keto-steroid reductase, encoded by ERG27 (YLR100W)
- a ubiquinone + sn-glycerol 3-phosphate [in] => a ubiquinol + glycerone phosphate [in] (EC 1.1.5.3; RXN0-5260)
   enzyme: glycerol-3-phosphate dehydrogenase, encoded by GUT2 (YIL155C)
- 4α-methyl-5α-cholest-7-en-3-one + NADPH + H+ => 4α-methyl-5α-cholest-7-en-3β-ol + NADP+ (EC 1.1.1.270; 1.1.1.270-RXN)
   enzyme: 3-keto-steroid reductase, encoded by ERG27 (YLR100W)
- 3-methylbutanal + NAD(P)H + H+ => 3-methylbutanol + NAD(P)+ (EC 1.1.1.265; 1.1.1.265-RXN)
   enzyme: 3-methylbutanal reductase, encoded by GRE2 (YOL151W); evidence: experimental, PMID 16999827
- histidinol + 2 NAD+ + H2O => L-histidine + 2 NADH + 3 H+ (EC 1.1.1.23; RXN-8001)
   enzyme: trifunctional histidinol dehydrogenase/phosphoribosyl-AMP cyclohydrolase/phosphoribosyl-ATP diphosphatase, encoded by HIS4 (YCL030C)
- (R)-2-hydroxyglutarate + pyruvate <=> 2-oxoglutarate + (R)-lactate (EC 1.1.99.40; RXN-18432)
   enzyme: (R)-2-hydroxyglutarate—pyruvate transhydrogenase, encoded by DLD3 (YEL071W), DLD2 (YDL178W)
- a 1-alkyl-glycerone 3-phosphate + NADPH + H+ => a 1-alkyl-sn-glycerol 3-phosphate + NADP+ (EC 1.1.1.101; RXN-17728)
   enzyme: acylglycerone-phosphate reductase, encoded by AYR1 (YIL124W)
- 3-(hydroxymethyl)-5-methylphenol + NAD+ <=> 3-hydroxy-5-methylbenzaldehyde + H+ + NADH (EC 1.1.1.90; RXN-16954)
   enzyme: putative aryl-alcohol dehydrogenase, encoded by AAD15 (YOL165C), AAD14 (YNL331C), AAD10 (YJR155W), AAD4 (YDL243C), AAD3 (YCR107W)
- 5-(hydroxymethyl)-2-methylphenol + NAD+ <=> 3-hydroxy-4-methylbenzaldehyde + H+ + NADH (EC 1.1.1.90; RXN-16953)
   enzyme: putative aryl-alcohol dehydrogenase, encoded by AAD15 (YOL165C), AAD14 (YNL331C), AAD10 (YJR155W), AAD4 (YDL243C), AAD3 (YCR107W)
